Curated chemical-gene interactions, Comparative Toxicogenomics Database (part 44 of 72)
Organism: Homo sapiens

- [Air Pollutants results in increased abundance of the compound] which results in increased expression of PLD3 mRNA (PMID 37586242)
- [Vehicle Emissions results in increased abundance of the compound] which results in increased expression of PLD3 mRNA (PMID 36877189)
- [Air Pollutants results in increased abundance of the compound analog] which results in increased expression of PLD6 mRNA (PMID 38156290)
- [Air Pollutants results in increased abundance of the compound] which results in increased expression of PLD6 mRNA (PMID 38156290)
- [Air Pollutants results in increased abundance of the compound analog] which results in decreased expression of PLEC mRNA (PMID 38156290)
- [Air Pollutants results in increased abundance of the compound] which results in decreased expression of PLEC mRNA (PMID 38156290)
- [Air Pollutants results in increased abundance of the compound] which results in increased expression of PLEC mRNA (PMID 37586242)
- [[Gasoline co-treated with 1-Butanol] results in increased abundance of [the compound co-treated with Polycyclic Aromatic Hydrocarbons]] which results in increased expression of PLEC mRNA (PMID 29432896)
- [[Gasoline co-treated with isobutyl alcohol] results in increased abundance of [the compound co-treated with Polycyclic Aromatic Hydrocarbons]] which results in increased expression of PLEC mRNA (PMID 29432896)
- [Gasoline results in increased abundance of [the compound co-treated with Polycyclic Aromatic Hydrocarbons]] which results in increased expression of PLEC mRNA (PMID 29432896)
- [Air Pollutants results in increased abundance of the compound] which results in decreased expression of PLEKHA2 mRNA (PMID 38156290)
- [[Gasoline co-treated with 1-Butanol] results in increased abundance of [the compound co-treated with Polycyclic Aromatic Hydrocarbons]] which results in decreased expression of PLEKHA2 mRNA (PMID 29432896)
- [[Gasoline co-treated with Ethanol] results in increased abundance of [the compound co-treated with Polycyclic Aromatic Hydrocarbons]] which results in decreased expression of PLEKHA2 mRNA (PMID 29432896)
- [Gasoline results in increased abundance of [the compound co-treated with Polycyclic Aromatic Hydrocarbons]] which results in decreased expression of PLEKHA2 mRNA (PMID 29432896)
- [Air Pollutants results in increased abundance of the compound analog] which results in increased expression of PLEKHA4 mRNA (PMID 38156290)
- [Air Pollutants results in increased abundance of the compound] which results in increased expression of PLEKHA4 mRNA (PMID 38156290)
- [Vehicle Emissions results in increased abundance of the compound] which affects the expression of PLEKHA5 mRNA (PMID 36877189)
- [Air Pollutants results in increased abundance of the compound] which results in decreased expression of PLEKHF2 mRNA (PMID 37586242)
- [Vehicle Emissions results in increased abundance of the compound] which results in increased expression of PLEKHG2 mRNA (PMID 36877189)
- [[Gasoline co-treated with 1-Butanol] results in increased abundance of [the compound co-treated with Polycyclic Aromatic Hydrocarbons]] which results in increased expression of PLEKHG3 mRNA (PMID 29432896)
- [[Gasoline co-treated with Ethanol] results in increased abundance of [the compound co-treated with Polycyclic Aromatic Hydrocarbons]] which results in increased expression of PLEKHG3 mRNA (PMID 29432896)
- [Gasoline results in increased abundance of [the compound co-treated with Polycyclic Aromatic Hydrocarbons]] which results in increased expression of PLEKHG3 mRNA (PMID 29432896)
- [Air Pollutants results in increased abundance of the compound] which results in increased expression of PLEKHG4 mRNA (PMID 38156290)
- [Vehicle Emissions results in increased abundance of the compound] which results in decreased expression of PLEKHG5 mRNA (PMID 36877189)
- [Air Pollutants results in increased abundance of the compound] which results in increased expression of PLEKHH2 mRNA (PMID 37586242)
- [Air Pollutants results in increased abundance of the compound] which results in decreased expression of PLEKHH3 mRNA (PMID 38156290)
- [[Gasoline co-treated with 1-Butanol] results in increased abundance of [the compound co-treated with Polycyclic Aromatic Hydrocarbons]] which results in increased expression of PLEKHM2 mRNA (PMID 29432896)
- [Air Pollutants results in increased abundance of the compound] which results in increased expression of PLEKHN1 mRNA (PMID 37586242)
- [Air Pollutants results in increased abundance of the compound] which results in decreased expression of PLGRKT mRNA (PMID 37586242)
- [Air Pollutants results in increased abundance of the compound analog] which results in increased expression of PLIN2 mRNA (PMID 38156290)
- [Air Pollutants results in increased abundance of the compound] which results in increased expression of PLIN2 mRNA (PMID 38156290)
- [Air Pollutants results in increased abundance of the compound] which results in decreased expression of PLIN3 mRNA (PMID 37586242, 38156290)
- [Vehicle Emissions results in increased abundance of the compound] which results in increased expression of PLIN3 mRNA (PMID 36877189)
- [Air Pollutants results in increased abundance of the compound] which results in decreased expression of PLK1 mRNA (PMID 38156290)
- [Air Pollutants results in increased abundance of the compound analog] which results in decreased expression of PLK2 mRNA (PMID 38156290)
- [Air Pollutants results in increased abundance of the compound] which results in decreased expression of PLK2 mRNA (PMID 37586242, 38156290)
- [[Gasoline co-treated with 1-Butanol] results in increased abundance of [the compound co-treated with Polycyclic Aromatic Hydrocarbons]] which results in increased expression of PLK2 mRNA (PMID 29432896)
- [[Gasoline co-treated with isobutyl alcohol] results in increased abundance of [the compound co-treated with Polycyclic Aromatic Hydrocarbons]] which results in increased expression of PLK2 mRNA (PMID 29432896)
- [Vehicle Emissions results in increased abundance of the compound] which results in decreased expression of PLK2 mRNA (PMID 38156290)
- [Air Pollutants results in increased abundance of the compound analog] which results in increased expression of PLK3 mRNA (PMID 38156290)
- [Air Pollutants results in increased abundance of the compound] which results in increased expression of PLK3 mRNA (PMID 38156290)
- [[Gasoline co-treated with 1-Butanol] results in increased abundance of [the compound co-treated with Polycyclic Aromatic Hydrocarbons]] which results in decreased expression of PLK4 mRNA (PMID 29432896)
- [Gasoline results in increased abundance of [the compound co-treated with Polycyclic Aromatic Hydrocarbons]] which results in decreased expression of PLK4 mRNA (PMID 29432896)
- [[Gasoline co-treated with 1-Butanol] results in increased abundance of [the compound co-treated with Polycyclic Aromatic Hydrocarbons]] which results in decreased expression of PLOD1 mRNA (PMID 29432896)
- [Air Pollutants results in increased abundance of the compound] which results in decreased expression of PLOD2 mRNA (PMID 37586242, 38156290)
- [[Gasoline co-treated with 1-Butanol] results in increased abundance of [the compound co-treated with Polycyclic Aromatic Hydrocarbons]] which results in decreased expression of PLOD2 mRNA (PMID 29432896)
- [[Gasoline co-treated with Ethanol] results in increased abundance of [the compound co-treated with Polycyclic Aromatic Hydrocarbons]] which results in decreased expression of PLOD2 mRNA (PMID 29432896)
- [Air Pollutants results in increased abundance of the compound] which results in decreased expression of PLPP2 mRNA (PMID 38200189)
- [Air Pollutants results in increased abundance of the compound analog] which results in decreased expression of PLPP3 mRNA (PMID 38156290)
- [Air Pollutants results in increased abundance of the compound] which results in decreased expression of PLPP3 mRNA (PMID 37586242, 38156290)
- [Vehicle Emissions results in increased abundance of the compound] which results in decreased expression of PLPP3 mRNA (PMID 38156290)
- [Air Pollutants results in increased abundance of the compound] which results in decreased expression of PLPP4 mRNA (PMID 37586242)
- [Air Pollutants results in increased abundance of the compound analog] which results in increased expression of PLPP5 mRNA (PMID 38156290)
- [Air Pollutants results in increased abundance of the compound] which results in increased expression of PLPP5 mRNA (PMID 38156290)
- [Air Pollutants results in increased abundance of the compound] which results in increased expression of PLPPR3 mRNA (PMID 37586242)
- [Air Pollutants results in increased abundance of the compound] which results in decreased expression of PLPPR4 mRNA (PMID 37586242)
- [Air Pollutants results in increased abundance of the compound] which results in decreased expression of PLRG1 mRNA (PMID 37586242)
- [Air Pollutants results in increased abundance of the compound] which results in decreased expression of PLS1 mRNA (PMID 37586242)
- [Vehicle Emissions results in increased abundance of the compound] which affects the expression of PLS1 mRNA (PMID 36877189)
- [Air Pollutants results in increased abundance of the compound] which results in decreased expression of PLS3 mRNA (PMID 37586242, 38156290)
- [Air Pollutants results in increased abundance of the compound analog] which results in decreased expression of PLSCR4 mRNA (PMID 38156290)
- [Air Pollutants results in increased abundance of the compound] which results in decreased expression of PLSCR4 mRNA (PMID 37586242, 38156290)
- [[Gasoline co-treated with 1-Butanol] results in increased abundance of [the compound co-treated with Polycyclic Aromatic Hydrocarbons]] which results in increased expression of PLTP mRNA (PMID 29432896)
- [[Gasoline co-treated with Ethanol] results in increased abundance of [the compound co-treated with Polycyclic Aromatic Hydrocarbons]] which results in increased expression of PLTP mRNA (PMID 29432896)
- [Air Pollutants results in increased abundance of the compound] which results in increased expression of PLVAP mRNA (PMID 37586242)
- [Air Pollutants results in increased abundance of the compound] which results in decreased expression of PLXDC2 mRNA (PMID 38156290)
- [Air Pollutants results in increased abundance of the compound] which results in increased expression of PLXNA1 mRNA (PMID 37586242)
- [Air Pollutants results in increased abundance of the compound] which results in decreased expression of PLXNA2 mRNA (PMID 38156290)
- [Air Pollutants results in increased abundance of the compound analog] which results in decreased expression of PLXNB1 mRNA (PMID 38156290)
- [Air Pollutants results in increased abundance of the compound] which results in decreased expression of PLXNB1 mRNA (PMID 38156290)
- [Air Pollutants results in increased abundance of the compound] which results in increased expression of PLXNB1 mRNA (PMID 37586242)
- [Air Pollutants results in increased abundance of the compound analog] which results in decreased expression of PLXNB2 mRNA (PMID 38156290)
- [Air Pollutants results in increased abundance of the compound] which results in decreased expression of PLXNB2 mRNA (PMID 38156290)
- [[Gasoline co-treated with isobutyl alcohol] results in increased abundance of [the compound co-treated with Polycyclic Aromatic Hydrocarbons]] which results in increased expression of PLXNB2 mRNA (PMID 29432896)
- [Air Pollutants results in increased abundance of the compound] which results in decreased expression of PLXND1 mRNA (PMID 38156290)
- [Air Pollutants results in increased abundance of the compound] which results in decreased expression of PM20D2 mRNA (PMID 37586242)
- [Air Pollutants results in increased abundance of the compound analog] which results in increased expression of PMAIP1 mRNA (PMID 38156290)
- [Air Pollutants results in increased abundance of the compound] which results in decreased expression of PMAIP1 mRNA (PMID 37586242)
- [Air Pollutants results in increased abundance of the compound] which results in increased expression of PMAIP1 mRNA (PMID 38156290)
- oxidized-L-alpha-1-palmitoyl-2-arachidonoyl-sn-glycero-3-phosphorylcholine promotes the reaction [the compound affects the expression of PMAIP1 mRNA] (PMID 17655762)
- the compound promotes the reaction [oxidized-L-alpha-1-palmitoyl-2-arachidonoyl-sn-glycero-3-phosphorylcholine affects the expression of PMAIP1 mRNA] (PMID 17655762)
- [Air Pollutants results in increased abundance of the compound] which results in decreased expression of PMCH mRNA (PMID 37586242)
- [Vehicle Emissions results in increased abundance of the compound] which results in increased expression of PMEPA1 mRNA (PMID 36877189)
- [Air Pollutants results in increased abundance of the compound] which results in decreased expression of PML mRNA (PMID 38156290)
- [Vehicle Emissions results in increased abundance of the compound] which results in decreased expression of PML mRNA (PMID 36877189)
- [Air Pollutants results in increased abundance of the compound analog] which results in decreased expression of PMP22 mRNA (PMID 38156290)
- [Air Pollutants results in increased abundance of the compound] which results in decreased expression of PMP22 mRNA (PMID 38156290)
- [Gasoline results in increased abundance of [the compound co-treated with Polycyclic Aromatic Hydrocarbons]] which results in decreased expression of PMP22 mRNA (PMID 29432896)
- [Air Pollutants results in increased abundance of the compound] which results in increased expression of PMS2P1 mRNA (PMID 37586242)
- [Air Pollutants results in increased abundance of the compound] which results in increased expression of PMS2P3 mRNA (PMID 37586242)
- [Air Pollutants results in increased abundance of the compound] which results in increased expression of PMS2P4 mRNA (PMID 37586242)
- [Air Pollutants results in increased abundance of the compound] which results in increased expression of PNCK mRNA (PMID 37586242)
- [Air Pollutants results in increased abundance of the compound] which results in decreased expression of PNKD mRNA (PMID 38156290)
- [Air Pollutants results in increased abundance of the compound] which results in increased expression of PNLIPRP3 mRNA (PMID 38156290)
- [Air Pollutants results in increased abundance of the compound] which results in decreased expression of PNMA1 mRNA (PMID 37586242)
- [Air Pollutants results in increased abundance of the compound] which results in decreased expression of PNMA2 mRNA (PMID 38156290)
- [[Gasoline co-treated with 1-Butanol] results in increased abundance of [the compound co-treated with Polycyclic Aromatic Hydrocarbons]] which results in decreased expression of PNMA2 mRNA (PMID 29432896)
- [Vehicle Emissions results in increased abundance of the compound] inhibits the reaction [Allergens results in increased expression of PNMA6A mRNA] (PMID 38851342)
- [Air Pollutants results in increased abundance of the compound] which results in decreased expression of PNMA8A mRNA (PMID 37586242)
- [Air Pollutants results in increased abundance of the compound] which results in increased expression of PNO1 mRNA (PMID 38156290)
- [Air Pollutants results in increased abundance of the compound] which results in decreased expression of PNP mRNA (PMID 37586242)
- [Air Pollutants results in increased abundance of the compound analog] which results in decreased expression of PNPLA2 mRNA (PMID 38156290)
- [Air Pollutants results in increased abundance of the compound] which results in increased expression of PNPLA2 mRNA (PMID 37586242)
- [Air Pollutants results in increased abundance of the compound analog] which results in decreased expression of PNPLA6 mRNA (PMID 38156290)
- [Air Pollutants results in increased abundance of the compound] which results in decreased expression of PNPLA6 mRNA (PMID 38156290)
- [Air Pollutants results in increased abundance of the compound] which results in increased expression of PNPLA6 mRNA (PMID 37586242)
- 2-methyl-2H-pyrazole-3-carboxylic acid (2-methyl-4-o-tolylazophenyl)amide inhibits the reaction [the compound results in decreased expression of PNPLA8 mRNA] (PMID 28655636)
- [Air Pollutants results in increased abundance of the compound] which results in decreased expression of PNPLA8 mRNA (PMID 37586242)
- [[Gasoline co-treated with isobutyl alcohol] results in increased abundance of [the compound co-treated with Polycyclic Aromatic Hydrocarbons]] which results in decreased expression of POC1A mRNA (PMID 29432896)
- [Air Pollutants results in increased abundance of the compound analog] which results in decreased expression of PODNL1 mRNA (PMID 38156290)
- [Air Pollutants results in increased abundance of the compound] which results in decreased expression of PODNL1 mRNA (PMID 38156290)
- [Air Pollutants results in increased abundance of the compound analog] which results in decreased expression of PODXL mRNA (PMID 38156290)
- [Air Pollutants results in increased abundance of the compound] which results in decreased expression of PODXL mRNA (PMID 37586242, 38156290)
- [Air Pollutants results in increased abundance of the compound] which results in increased expression of PODXL2 mRNA (PMID 37586242)
- [[Vehicle Emissions results in increased abundance of the compound] which co-treated with Allergens] results in increased expression of POF1B mRNA (PMID 38851342)
- [Air Pollutants results in increased abundance of the compound] which results in increased expression of POFUT3 mRNA (PMID 38156290)
- [Air Pollutants results in increased abundance of the compound] which results in decreased expression of POGLUT1 mRNA (PMID 37586242)
- [[Gasoline co-treated with Ethanol] results in increased abundance of [the compound co-treated with Polycyclic Aromatic Hydrocarbons]] which results in decreased expression of POGLUT1 mRNA (PMID 29432896)
- [Air Pollutants results in increased abundance of the compound] which results in decreased expression of POGLUT2 mRNA (PMID 37586242)
- [[Gasoline co-treated with isobutyl alcohol] results in increased abundance of [the compound co-treated with Polycyclic Aromatic Hydrocarbons]] which results in increased expression of POGLUT3 mRNA (PMID 29432896)
- [Air Pollutants results in increased abundance of the compound] which results in decreased expression of POLA1 mRNA (PMID 37586242)
- [Air Pollutants results in increased abundance of the compound] which results in decreased expression of POLE2 mRNA (PMID 37586242)
- [[Gasoline co-treated with isobutyl alcohol] results in increased abundance of [the compound co-treated with Polycyclic Aromatic Hydrocarbons]] which results in decreased expression of POLE2 mRNA (PMID 29432896)
- [Air Pollutants results in increased abundance of the compound] which results in decreased expression of POLE3 mRNA (PMID 37586242)
- [Air Pollutants results in increased abundance of the compound] which results in decreased expression of POLI mRNA (PMID 37586242)
- [Air Pollutants results in increased abundance of the compound] which results in decreased expression of POLQ mRNA (PMID 37586242)
- [Vehicle Emissions results in increased abundance of the compound] which results in decreased expression of POLR1B mRNA (PMID 36877189)
- [Air Pollutants results in increased abundance of the compound] which results in decreased expression of POLR1D mRNA (PMID 37586242)
- [Air Pollutants results in increased abundance of the compound] which results in decreased expression of POLR1G mRNA (PMID 37586242)
- [Air Pollutants results in increased abundance of the compound] which results in increased expression of POLR2A mRNA (PMID 37586242)
- [Vehicle Emissions results in increased abundance of the compound] which results in increased expression of POLR2B mRNA (PMID 36877189)
- 2-methyl-2H-pyrazole-3-carboxylic acid (2-methyl-4-o-tolylazophenyl)amide inhibits the reaction [the compound results in increased expression of POLR2F mRNA] (PMID 28655636)
- [Air Pollutants results in increased abundance of the compound] which results in decreased expression of POLR2G mRNA (PMID 37586242)
- [Air Pollutants results in increased abundance of the compound] which results in increased expression of POLR2J4 mRNA (PMID 37586242, 38156290)
- [Air Pollutants results in increased abundance of the compound] which results in decreased expression of POLR2K mRNA (PMID 37586242)
- [Air Pollutants results in increased abundance of the compound analog] which results in decreased expression of POLR2L mRNA (PMID 38156290)
- [Air Pollutants results in increased abundance of the compound] which results in decreased expression of POLR2L mRNA (PMID 38156290)
- [Air Pollutants results in increased abundance of the compound] which results in decreased expression of POLR3C mRNA (PMID 37586242)
- [Air Pollutants results in increased abundance of the compound] which results in increased expression of POLR3C mRNA (PMID 38156290)
- [Air Pollutants results in increased abundance of the compound] which results in decreased expression of POLR3D mRNA (PMID 37586242)
- [Air Pollutants results in increased abundance of the compound] which results in increased expression of POLR3D mRNA (PMID 38156290)
- [Air Pollutants results in increased abundance of the compound] which results in increased expression of POLR3E mRNA (PMID 38156290)
- [Air Pollutants results in increased abundance of the compound] which results in decreased expression of POLR3F mRNA (PMID 37586242)
- [Air Pollutants results in increased abundance of the compound] which results in increased expression of POLR3G mRNA (PMID 38156290)
- [Air Pollutants results in increased abundance of the compound] which results in decreased expression of POLR3GL mRNA (PMID 37586242)
- [[Gasoline co-treated with isobutyl alcohol] results in increased abundance of [the compound co-treated with Polycyclic Aromatic Hydrocarbons]] which results in decreased expression of POLR3K mRNA (PMID 29432896)
- [Air Pollutants results in increased abundance of the compound] which results in increased expression of POM121 mRNA (PMID 37586242)
- [Air Pollutants results in increased abundance of the compound] which results in decreased expression of POMGNT2 mRNA (PMID 37586242)
- [Vehicle Emissions results in increased abundance of the compound] which results in decreased expression of POMGNT2 mRNA (PMID 36877189)
- [Air Pollutants results in increased abundance of the compound] which results in increased expression of POMK mRNA (PMID 37586242)
- [Air Pollutants results in increased abundance of the compound] which results in decreased expression of POMP mRNA (PMID 37586242)
- [Air Pollutants results in increased abundance of the compound] which affects the methylation of PON1 gene (PMID 35835166)
- [Air Pollutants results in increased abundance of the compound] which results in decreased expression of PON2 mRNA (PMID 38156290)
- [Air Pollutants results in increased abundance of the compound] which results in decreased expression of POP1 mRNA (PMID 37586242, 38156290)
- [Air Pollutants results in increased abundance of the compound] which results in decreased expression of POP4 mRNA (PMID 37586242)
- [Air Pollutants results in increased abundance of the compound] which results in decreased expression of POP5 mRNA (PMID 37586242, 38156290)
- [[Gasoline co-treated with isobutyl alcohol] results in increased abundance of [the compound co-treated with Polycyclic Aromatic Hydrocarbons]] which results in decreased expression of POP5 mRNA (PMID 29432896)
- [Air Pollutants results in increased abundance of the compound analog] which results in increased expression of POPDC3 mRNA (PMID 38156290)
- [Air Pollutants results in increased abundance of the compound] which results in decreased expression of POPDC3 mRNA (PMID 37586242)
- [Air Pollutants results in increased abundance of the compound] which results in increased expression of POPDC3 mRNA (PMID 38156290)
- [asarum oil results in increased abundance of Oils, Volatile] inhibits the reaction [the compound results in increased expression of POSTN mRNA] (PMID 35335934)
- Dexamethasone inhibits the reaction [the compound results in increased expression of POSTN mRNA] (PMID 35335934)
- [Air Pollutants results in increased abundance of the compound] which results in decreased expression of POT1 mRNA (PMID 37586242)
- [[Gasoline co-treated with 1-Butanol] results in increased abundance of [the compound co-treated with Polycyclic Aromatic Hydrocarbons]] which results in increased expression of POTEF mRNA (PMID 29432896)
- [Gasoline results in increased abundance of [the compound co-treated with Polycyclic Aromatic Hydrocarbons]] which results in increased expression of POTEF mRNA (PMID 29432896)
- [Air Pollutants results in increased abundance of the compound] which results in decreased expression of POTEKP mRNA (PMID 38200189)
- [Air Pollutants results in increased abundance of the compound] which affects the methylation of POU2AF1 gene (PMID 35835166)
- [Air Pollutants results in increased abundance of the compound] which results in increased expression of POU2AF1 mRNA (PMID 37586242)
- [Vehicle Emissions results in increased abundance of the compound] which results in decreased expression of POU2F1 mRNA (PMID 36877189)
- [Air Pollutants results in increased abundance of the compound analog] which results in increased expression of POU2F2 mRNA (PMID 38156290)
- [Air Pollutants results in increased abundance of the compound] which results in increased expression of POU2F2 mRNA (PMID 38156290)
- Acetylcysteine inhibits the reaction [the compound results in decreased expression of POU5F1 protein] (PMID 32745510)
- [Air Pollutants results in increased abundance of the compound] which results in increased expression of POU6F2 mRNA (PMID 37586242)
- [Air Pollutants results in increased abundance of the compound] which results in decreased expression of PPA1 mRNA (PMID 37586242)
- [Vehicle Emissions results in increased abundance of the compound] inhibits the reaction [Oleic Acid results in increased expression of PPARA mRNA] (PMID 31340670)
- [Air Pollutants results in increased abundance of the compound analog] which results in increased expression of PPARG mRNA (PMID 38156290)
- [Air Pollutants results in increased abundance of the compound analog] which results in decreased expression of PPARGC1A mRNA (PMID 38156290)
- [Air Pollutants results in increased abundance of the compound] which results in decreased expression of PPARGC1A mRNA (PMID 38156290)
- [[Gasoline co-treated with 1-Butanol] results in increased abundance of [the compound co-treated with Polycyclic Aromatic Hydrocarbons]] which results in decreased expression of PPARGC1A mRNA (PMID 29432896)
- [[Gasoline co-treated with isobutyl alcohol] results in increased abundance of [the compound co-treated with Polycyclic Aromatic Hydrocarbons]] which results in decreased expression of PPARGC1A mRNA (PMID 29432896)
- [Air Pollutants results in increased abundance of the compound] which results in decreased expression of PPBP mRNA (PMID 38200189)
- [Air Pollutants results in increased abundance of the compound] which results in decreased expression of PPCS mRNA (PMID 37586242)
- [Air Pollutants results in increased abundance of the compound] which results in increased expression of PPDPF mRNA (PMID 37586242)
- [Vehicle Emissions results in increased abundance of the compound] which results in increased expression of PPFIBP1 mRNA (PMID 36877189)
- [[Gasoline co-treated with 1-Butanol] results in increased abundance of [the compound co-treated with Polycyclic Aromatic Hydrocarbons]] which results in decreased expression of PPIAP78 mRNA (PMID 29432896)
- [Gasoline results in increased abundance of [the compound co-treated with Polycyclic Aromatic Hydrocarbons]] which results in decreased expression of PPIAP78 mRNA (PMID 29432896)
- [Air Pollutants results in increased abundance of the compound] which results in decreased expression of PPIC mRNA (PMID 37586242)
- [[Gasoline co-treated with isobutyl alcohol] results in increased abundance of [the compound co-treated with Polycyclic Aromatic Hydrocarbons]] which results in decreased expression of PPIC mRNA (PMID 29432896)
- [Air Pollutants results in increased abundance of the compound] which results in decreased expression of PPID mRNA (PMID 37586242)
- [Air Pollutants results in increased abundance of the compound] which results in decreased expression of PPIG mRNA (PMID 37586242)
- [Air Pollutants results in increased abundance of the compound] which results in decreased expression of PPIL3 mRNA (PMID 37586242)
- [[Gasoline co-treated with 1-Butanol] results in increased abundance of [the compound co-treated with Polycyclic Aromatic Hydrocarbons]] which results in decreased expression of PPIL3 mRNA (PMID 29432896)
- [[Gasoline co-treated with Ethanol] results in increased abundance of [the compound co-treated with Polycyclic Aromatic Hydrocarbons]] which results in decreased expression of PPIL3 mRNA (PMID 29432896)
- [[Gasoline co-treated with isobutyl alcohol] results in increased abundance of [the compound co-treated with Polycyclic Aromatic Hydrocarbons]] which results in decreased expression of PPIL3 mRNA (PMID 29432896)
- [Gasoline results in increased abundance of [the compound co-treated with Polycyclic Aromatic Hydrocarbons]] which results in decreased expression of PPIL3 mRNA (PMID 29432896)
- [Air Pollutants results in increased abundance of the compound] which results in increased expression of PPIL6 mRNA (PMID 38156290)
- [Air Pollutants results in increased abundance of the compound] which results in decreased expression of PPIP5K2 mRNA (PMID 37586242)
- [Air Pollutants results in increased abundance of the compound analog] which results in decreased expression of PPL mRNA (PMID 38156290)
- [Air Pollutants results in increased abundance of the compound] which results in decreased expression of PPL mRNA (PMID 38156290)

Compound: Particulate Matter (MeSH D052638)
